Pathway figure: Kinase signaling pathways critical for induction and consolidation of LTF
Paper: Long-term dynamic profiles of cognitive kinases induced by different learning protocols. Yili Zhang, et al. bioRxiv. 2025 Oct 14;32(11-12). PMC12633035, F10
Possible Homo sapiens genes, matched automatically to the figure's text: PRKAR1A, PRKAR1B, PRKAR2A, PRKAR2B, PRKACA, PRKACB, PRKACG, SMAD1, SMAD4, SMAD5, SMAD6, SMAD7, SMAD9, SMAD2, SMAD3, CRK, MAPK14, MAPK1, AIMP2, GRAP2, AHSA1, POLDIP2, MAPK11, MAPK12, MAPK13, MARK1, CREB1, EIF2AK3, ATF4, ATF2, TGFB1, TGFB2, TGFB3

Caption: Schematic model of kinase signaling pathways critical for induction and consolidation of LTF. Adapted from Zhang et al. (2021). Blue denotes the ERK/RSK/p38 MAPK feedback loop, green denotes the PKA/NT/Trk feedback loop. Red denotes pathways involving transcription factors CREB1 and CREB2. Dark blue denotes pathways involving TGF-β. Each number represents a signaling pathway. Arrowheads indicate activation; circular ends, repression
